PPIC (Homo sapiens): relations recorded in HumanCyc
The pairs below are inferred automatically from reactions and complexes. Any citations are for those, not for the pair itself.

PPIC controls consumption of peptidylproline (omega=180).
PPIC controls production of peptidylproline (omega=0).